MNXR150210: reaction in the MetaNetX namespace

Reaction: 3-Hydroxyvalproic acid (MNXM5527) = 2-n-Propyl-2-pentenoic acid (MNXM6738)
Not balanced or not checked.

The same reaction in each source database:
- KEGG R08338: 2-n-Propyl-2-pentenoic acid <=> 3-Hydroxyvalproic acid
